(S)-malyl alpha-D-glucosaminide + L-cysteine = bacillithiol + H2O
Rhea reaction RHEA:33427

Participants:
- (S)-malyl alpha-D-glucosaminide [(S)-malyl α-D-glucosaminide(1−)]: CHEBI:64871; formula C10H16NO9, charge -1; SMILES [NH3+][C@H]1[C@@H](O[C@@H](CC(=O)[O-])C(=O)[O-])O[C@H](CO)[C@@H](O)[C@@H]1O
- L-cysteine [L-cysteine zwitterion]: CHEBI:35235; formula C3H7NO2S, charge 0; SMILES [NH3+][C@@H](CS)C(=O)[O-]
- bacillithiol [bacillithiol(1−)]: CHEBI:64876; formula C13H21N2O10S, charge -1; SMILES [NH3+][C@@H](CS)C(=O)N[C@H]1[C@@H](O[C@@H](CC(=O)[O-])C(=O)[O-])O[C@H](CO)[C@@H](O)[C@@H]1O
- H2O [water]: CHEBI:15377; formula H2O, charge 0; SMILES O
Reaction SMILES (left to right): [NH3+][C@H]1[C@@H](O[C@@H](CC(=O)[O-])C(=O)[O-])O[C@H](CO)[C@@H](O)[C@@H]1O.[NH3+][C@@H](CS)C(=O)[O-]>>[NH3+][C@@H](CS)C(=O)N[C@H]1[C@@H](O[C@@H](CC(=O)[O-])C(=O)[O-])O[C@H](CO)[C@@H](O)[C@@H]1O.[H]O[H]
Status: approved, chemically balanced.
Cross-references: MetaCyc RXN8J2-3

Literature: PMID:20308541
